Proposed mechanism by which carvone decreases melanin content by inhibiting melanoma cell proliferation
Carvone Decreases Melanin Content by Inhibiting Melanoma Cell Proliferation via the Cyclic Adenosine Monophosphate (cAMP) Pathway. Wesuk Kang, et al. Molecules. 2020 Nov;25(21):5191. PMC7664693, Figure 7

The proposed mechanism by which carvone decreases melanin content by inhibiting melanoma cell proliferation. As shown in a schematic illustration, the stimulation of the cAMP signaling pathway by carvone is responsible for the inhibition of cell proliferation. The downstream molecular mechanism by which cAMP-mediated inhibition of cell growth seems to be associated with the phosphorylation of Cdc25 and CDK1 proteins.

Possible Homo sapiens genes, matched automatically to the figure's text: CDC25B, CDC25C, CDC25A, CDK1
